A compound

[Properties]
  Formula: C22H23ClN2O8
  Exact mass: 478.1143
  Mol weight: 478.88

[Reactions]
  Tetracycline + FADH2 + Cl- + Oxygen + H+ <=> this compound + FAD + 2 H2O (R11478, EC 1.14.19.49)
  this compound + NADPH + H+ + Oxygen <=> 11a-Hydroxy-7-chlortetracycline + NADP+ + H2O (R11526, EC 1.14.13.231)

[Pathways]
  Tetracycline biosynthesis (map00253)
  Biosynthesis of type II polyketide products (map01057)
  Metabolic pathways (map01100)
  Biosynthesis of secondary metabolites (map01110)

[Modules]
  Chlortetracycline biosynthesis, pretetramide => this compound (M00823)

[Classification]
  Compounds with biological roles > Antibiotics > Polyketides and nonribosomal peptides > Tetracyclines
  Lipids > PK  Polyketides > PK07 Linear tetracyclines
  Secondary metabolites in pathway maps [br08011.html] > Biosynthetic pathways and modules of secondary metabolites

The compound described above: Chlortetracycline
KEGG compound C06571
Also called: 7-Chlorotetracycline; Aureomycin

[Comment]
  Same as: D07689

[Cross-references]
  CAS: 57-62-5
  PubChem: 8800
  ChEBI: 27644
  LIPIDMAPS: LMPK07000004
  PDB-CCD: CTC[PDBj]
  J-GLOBAL: J4.583G
